alpha-naphthyl acetate
Drosophila melanogaster, Comparative Toxicogenomics Database, MeSH C027876

Interactions in context:
- [PDP1 protein results in increased expression of ALPHA-EST7 protein] which results in increased metabolism of alpha-naphthyl acetate (PMID 20348229)
